Organism: Homo sapiens

Regulation collected from pathway and interaction resources:
- ERBB3 (Receptor tyrosine-protein kinase erbB-3) acts on [this gene product] [BioGRID, HINT, HPRD, Lit-BM-17, PhosphoPoint, SPIKE; PMID 11325528, 11708806, 10682683, 15583694, 19037095, 16189514]
- PRKCD (Protein kinase C delta type) activates [this gene product] [HPRD, PhosphoSite, SIGNOR, Sparser, iPTMnet; PMID 16642037, 17316401, 17951246, 25691158, 19946338, 21145366]
- PAK1 (Serine/threonine-protein kinase PAK 1) activates [this gene product] [PhosphoSite, REACH, RLIMS-P, SIGNOR, Sparser, iPTMnet; PMID 18283314, 19557173, 20159994, 23361053]
- PRKCA (Protein kinase C alpha type) acts on [this gene product] [HPRD, HPRD-phos, PhosphoPoint, PhosphoSite, SIGNOR, iPTMnet; PMID 11325528, 20068231]
- PRKCB (Protein kinase C beta type) acts on [this gene product] [HPRD, HPRD-phos, PhosphoPoint, PhosphoSite, SIGNOR, iPTMnet; PMID 11325528, 20068231]
- PRKCG (Protein kinase C gamma type) acts on [this gene product] [HPRD, HPRD-phos, PhosphoPoint, PhosphoSite, SIGNOR, iPTMnet; PMID 11325528, 20068231]
- CDK2 (Cyclin-dependent kinase 2) acts on [this gene product] [PhosphoSite; PMID 25154617]
- EIF2AK2 (Interferon-induced, double-stranded RNA-activated protein kinase) activates [this gene product] [SIGNOR; PMID 16631606]
- FUS (RNA-binding protein FUS) activates [this gene product] [SIGNOR; PMID 19946338]
- MYC (Myc proto-oncogene protein) activates [this gene product] [SPIKE; PMID 17093053]
- FOXP3 (Forkhead box protein P3) regulates transcription of [this gene product] [HTRIdb; PMID 20554955]
- Transcription factors without a cited paper, each regulates transcription of [this gene product]: TFAP2A [HOCOMOCO, RegNetwork, TRED, DoRothEA confidence C]
- hsa-miR-146;hsa-miR-146a targets the mRNA of [this gene product] [miRTarBase; PMID 19944095]
- Phosphorylation at Ser34 by CDK2 [PhosphoSite]
- Sumoylation at Lys93 by FUS [SIGNOR; PMID 19946338]
- Phosphorylation at Thr261 by PAK1 [PhosphoSite, REACH, RLIMS-P, SIGNOR, Sparser; PMID 18283314, 19557173, 20159994, 23361053]
- Sumoylation at Lys298 by FUS [SIGNOR; PMID 19946338]
- Phosphorylation at Ser360 by PRKCD [HPRD, PhosphoSite, SIGNOR, Sparser; PMID 19946338, 21145366]; PRKCA [HPRD, PhosphoSite]
- Phosphorylation at Ser363 by PRKCG [HPRD, KEA, PhosphoSite, SIGNOR; PMID 11325528, 20068231]; PRKCA [HPRD, KEA, PhosphoSite, SIGNOR; PMID 11325528, 20068231]; PRKCB [HPRD, KEA, PhosphoSite, SIGNOR; PMID 11325528, 20068231]
- Phosphorylation at Thr366 by PRKCG [HPRD, KEA, PhosphoSite, SIGNOR; PMID 11325528]; PRKCA [HPRD, KEA, PhosphoSite, SIGNOR; PMID 11325528]; PRKCB [HPRD, KEA, PhosphoSite, SIGNOR; PMID 11325528]
- Binding partners, no direction known: E2F1 [HINT, SPIKE; PMID 11268000, 21085677, 17145710]; EXOSC5 [HPRD, SPIKE; PMID 15231747]; HDAC2 [HPRD, SPIKE; PMID 12682367, 17145710]; NPM1 [HINT, InnateDB, SPIKE; PMID 17951246, 26496610, 15064750]; RB1 [HINT, HPRD, SPIKE; PMID 11268000, 21085677, 16189514]; RPL4 [HINT, SPIKE; PMID 15064750, 35271311, 17145710]; SH3GLB2 [SPIKE; PMID 20562859]; SIN3A [HPRD, IntAct; PMID 16254079]

Intercellular roles and location: adhesion, cell adhesion, ecm, extracellular, intracellular, plasma membrane
NetPath pathways: Androgen receptor (AR)

Target: PA2G4
Identifier: Q9UQ80
Protein name: Proliferation-associated protein 2G4